Thiamine diphosphate biosynthesis in Trichormus variabilis (strain ATCC 29413 / PCC 7937) (Anabaena variabilis)

Class: Cofactor biosynthesis

Member: Phosphomethylpyrimidine synthase, gene thiC (Ava_0357), UniProt Q3MGA3, EC 4.1.99.17
  5-amino-1-(5-phospho-beta-D-ribosyl)imidazole + S-adenosyl-L-methionine = 4-amino-2-methyl-5-(phosphooxymethyl)pyrimidine + CO + 5'-deoxyadenosine + formate + L-methionine + 3 H(+) [RHEA:24840]
  Cofactors: [4Fe-4S] cluster
  Function: Catalyzes the synthesis of the hydroxymethylpyrimidine phosphate (HMP-P) moiety of thiamine from aminoimidazole ribotide (AIR) in a radical S-adenosyl-L-methionine (SAM)-dependent reaction.
  Evidence for the pathway: by sequence model
Member: Bifunctional protein ThiO/ThiG, gene thiO/thiG (Ava_3219), UniProt Q3M859, EC 1.4.3.19, 2.8.1.10
  glycine + O2 + H2O = glyoxylate + H2O2 + NH4(+) [RHEA:11532]
  [ThiS sulfur-carrier protein]-C-terminal-Gly-aminoethanethioate + 2-iminoacetate + 1-deoxy-D-xylulose 5-phosphate = [ThiS sulfur-carrier protein]-C-terminal Gly-Gly + 2-[(2R,5Z)-2-carboxy-4-methylthiazol-5(2H)-ylidene]ethyl phosphate + 2 H2O + H(+) [RHEA:26297]
  Cofactors: FAD
  Location: Cytoplasm
